Organism: Legionella pneumophila (strain Lens)

Member: 3-demethoxyubiquinol 3-hydroxylase, gene coq7 (lpl0029), UniProt Q5X0J0, EC 1.14.99.60
  a 5-methoxy-2-methyl-3-(all-trans-polyprenyl)benzene-1,4-diol + AH2 + O2 = a 3-demethylubiquinol + A + H2O [RHEA:50908]
  Cofactors: Fe cation
  Location: Cell membrane; Peripheral membrane protein
  Function: Catalyzes the hydroxylation of 2-nonaprenyl-3-methyl-6-methoxy-1,4-benzoquinol during ubiquinone biosynthesis.
  Evidence for the pathway: by sequence model
Member: 4-hydroxybenzoate octaprenyltransferase, gene ubiA (lpl1381), UniProt Q5WWR8, EC 2.5.1.39
  all-trans-octaprenyl diphosphate + 4-hydroxybenzoate = 4-hydroxy-3-(all-trans-octaprenyl)benzoate + diphosphate [RHEA:27782]
  Cofactors: Mg(2+)
  Location: Cell inner membrane; Multi-pass membrane protein
  Evidence for the pathway: by sequence model
Member: 3-octaprenyl-4-hydroxybenzoate carboxy-lyase, gene ubiD (lpl2862), UniProt Q5WSL6, EC 4.1.1.98
  a 4-hydroxy-3-(all-trans-polyprenyl)benzoate + H(+) = a 2-(all-trans-polyprenyl)phenol + CO2 [RHEA:41680]
  Cofactors: prenylated FMN, Mn(2+)
  Location: Cell membrane; Peripheral membrane protein
  Function: Catalyzes the decarboxylation of 3-octaprenyl-4-hydroxy benzoate to 2-octaprenylphenol, an intermediate step in ubiquinone biosynthesis.
  Evidence for the pathway: by sequence model
Member: Ubiquinone/menaquinone biosynthesis C-methyltransferase UbiE, gene ubiE (lpl2818), UniProt Q5WSQ8, EC 2.1.1.163, 2.1.1.201
  a 2-demethylmenaquinol + S-adenosyl-L-methionine = a menaquinol + S-adenosyl-L-homocysteine + H(+) [RHEA:42640]
  a 2-methoxy-6-(all-trans-polyprenyl)benzene-1,4-diol + S-adenosyl-L-methionine = a 5-methoxy-2-methyl-3-(all-trans-polyprenyl)benzene-1,4-diol + S-adenosyl-L-homocysteine + H(+) [RHEA:28286]
  Function: Methyltransferase required for the conversion of demethylmenaquinol (DMKH2) to menaquinol (MKH2) and the conversion of 2-polyprenyl-6-methoxy-1,4-benzoquinol (DDMQH2) to 2-polyprenyl-3-methyl-6-methoxy-1,4-benzoquinol (DMQH2).
  Evidence for the pathway: by sequence model

Pathway: ubiquinone biosynthesis (cofactor biosynthesis) in Legionella pneumophila (strain Lens).
